uncharacterized protein
KEGG ortholog K09124

[Functional classification]
KEGG Orthology (KO) > Not Included in Pathway or Brite > Poorly characterized > Function unknown

[Cross-references]
COG: COG1700
